TRNA modification in Shigella flexneri serotype 5b (strain 8401)

Class: tRNA modification

Member: tRNA-cytidine(32) 2-sulfurtransferase, gene ttcA (SFV_1814), UniProt Q0T3Z1, EC 2.8.1.-
  cytidine(32) in tRNA + S-sulfanyl-L-cysteinyl-[cysteine desulfurase] + AH2 + ATP => 2-thiocytidine(32) in tRNA + L-cysteinyl-[cysteine desulfurase] + A + AMP + diphosphate + H(+) [RHEA:57048]
  Cofactors: Mg(2+), [4Fe-4S] cluster
  Location: Cytoplasm
  Function: Catalyzes the ATP-dependent 2-thiolation of cytidine in position 32 of tRNA, to form 2-thiocytidine (s(2)C32). The sulfur atoms are provided by the cysteine/cysteine desulfurase (IscS) system.
  Evidence for the pathway: by sequence model
Member: Sulfur carrier protein TusA, gene tusA (SFV_3473), UniProt Q0SZK3
  Location: Cytoplasm
  Function: Sulfur carrier protein involved in sulfur trafficking in the cell. Part of a sulfur-relay system required for 2-thiolation during synthesis of 2-thiouridine of the modified wobble base 5-methylaminomethyl-2-thiouridine (mnm(5)s(2)U) in tRNA. Interacts with IscS and stimulates its cysteine desulfurase activity. Accepts an activated sulfur from IscS, which is then transferred to TusD, and thus determines the direction of sulfur flow from IscS to 2-thiouridine formation. Also appears to be involved in sulfur transfer for the biosynthesis of molybdopterin.
  Evidence for the pathway: by sequence model
